EC 1.2.3.1: aldehyde oxidase (BRENDA) (part 4 of 10)
Reaction: an aldehyde + H2O + O2 = a carboxylate + H2O2
KM in Homo sapiens: 0.004-0.015 mM for benzaldehyde [Al-Salmy 2001]; 0.008-0.014 mM for N-[(2-dimethylamino)ethyl] acridine-4-carboxamide [Al-Salmy 2001]; 0.0073 mM for zebularine (male, pH 7.5, 37°C) [Klecker 2006]; 0.0084 mM for zebularine (female, pH 7.5, 37°C) [Klecker 2006]; 0.027 mM for 6-chloroquinazolin-4(3H)-one (pH 7.4, 22°C) [Alfaro 2009]; 0.142 mM for 6-methylquinazolin-4(3H)-one (pH 7.4, 22°C) [Alfaro 2009]; 0.293 mM for 6-methoxyquinazolin-4(3H)-one (pH 7.4, 22°C) [Alfaro 2009]; 0.399 mM for quinazolin-4(3H)-one (pH 7.4, 22°C) [Alfaro 2009]; 0.0034 mM for zoniporide (in 25 mM phosphate buffer at 37°C, pH not specified in the publication) [Dalvie 2010]; 0.0063 mM for N-[(2-dimethylamino)ethyl]acridine-4-carboxamide (pH 7.4 and 37°C) [Barr 2013]; 2.792 mM for methotrexate (pH 7.5, 37°C) [Choughule 2015]; 0.12 mM for O6-benzylguanine (pH 7.4, 37°C) [Barr 2015]; 0.0067 mM for clonazepam (liver cytosol, pH 7.4, 37°C) [Ogiso 2018]; 0.0185 mM for nimetazepam (liver cytosol, pH 7.4, 37°C) [Ogiso 2018]; 0.0383 mM for nilutamide (liver cytosol, pH 7.4, 37°C) [Ogiso 2018]; 0.046 mM for flunitrazepam (liver cytosol, pH 7.4, 37°C) [Ogiso 2018]; 0.053 mM for flutamide (liver cytosol, pH 7.4, 37°C) [Ogiso 2018]; 0.2014 mM for nimesulide (liver cytosol, pH 7.4, 37°C) [Ogiso 2018]; 0.073 mM for 5-nitroquinoline (metabolite 2-oxo-5-aminoquinoline, pH 7.4, 37°C) [Paragas 2017]; 0.1 mM for 5-nitroquinoline (metabolite 5-aminoquinoline, presence of N-(2-(dimethylamino)ethyl)acridine-4-carboxamide, pH 7.4, 37°C) [Paragas 2017]; 0.912 mM for 5-nitroquinoline (metabolite 2-oxo-5-nitroquinoline, pH 7.4, 37°C) [Paragas 2017]; 0.912 mM for 5-nitroquinoline (metabolite 2-oxo-5-nitroquinoline, presence of N-(2-(dimethylamino)ethyl)acridine-4-carboxamide, pH 7.4, 37°C) [Paragas 2017]; 0.0026 mM for 2-[(6-[[6-(1-methyl-1H-pyrazol-4-yl)[1,2,4]triazolo[4,3-a]pyridin-3-yl]sulfanyl]quinolin-3-yl)amino]ethan-1-ol (liver cytosol, pH not specified in the publication, temperature not specified in the publication) [Zhang 2018]; 0.0086 mM for 6-[[6-(1-methyl-1H-pyrazol-4-yl)[1,2,4]triazolo[4,3-a]pyridin-3-yl]sulfanyl]-N-(oxolan-3-yl)quinolin-3-amine (liver cytosol, pH not specified in the publication, temperature not specified in the publication) [Zhang 2018]; 0.022 mM for 6-[[6-(1-methyl-1H-pyrazol-4-yl)[1,2,4]triazolo[4,3-a]pyridin-3-yl]sulfanyl]-N-(oxetan-3-yl)quinolin-3-amine (liver cytosol, pH not specified in the publication, temperature not specified in the publication) [Zhang 2018]
KM in Homo sapiens: 0.063 mM for 6-[[6-(1-methyl-1H-pyrazol-4-yl)[1,2,4]triazolo[4,3-a]pyridin-3-yl]sulfanyl]-N-[(oxolan-3-yl)methyl]quinolin-3-amine (liver cytosol, pH not specified in the publication, temperature not specified in the publication) [Zhang 2018]; 0.084 mM for 6-[[6-(1-methyl-1H-pyrazol-4-yl)[1,2,4]triazolo[4,3-a]pyridin-3-yl]sulfanyl]quinoline (liver cytosol, pH not specified in the publication, temperature not specified in the publication) [Zhang 2018]
kcat in Homo sapiens: 0.04 s-1 for methotrexate (pH 7.5, 37°C) [Choughule 2015]; 0.005 s-1 for 5-nitroquinoline (metabolite 2-oxo-5-aminoquinoline, pH 7.4, 37°C) [Paragas 2017]; 0.133 s-1 for 5-nitroquinoline (metabolite 2-oxo-5-nitroquinoline, pH 7.4, 37°C) [Paragas 2017]; 0.18 s-1 for 5-nitroquinoline (metabolite 5-aminoquinoline, presence of N-(2-(dimethylamino)ethyl)acridine-4-carboxamide, pH 7.4, 37°C) [Paragas 2017]; 1.31 s-1 for 5-nitroquinoline (metabolite 2-oxo-5-nitroquinoline, presence of N-(2-(dimethylamino)ethyl)acridine-4-carboxamide, pH 7.4, 37°C) [Paragas 2017]
kcat/KM in Homo sapiens: 0.07 mM-1 s-1 for 5-nitroquinoline (metabolite 2-oxo-5-aminoquinoline, pH 7.4, 37°C) [Paragas 2017]; 0.15 mM-1 s-1 for 5-nitroquinoline (metabolite 2-oxo-5-nitroquinoline, pH 7.4, 37°C) [Paragas 2017]; 0.17 mM-1 s-1 for 5-nitroquinoline (metabolite 5-aminoquinoline, presence of N-(2-(dimethylamino)ethyl)acridine-4-carboxamide, pH 7.4, 37°C) [Paragas 2017]
Function in Homo sapiens: physiological function (the amount of AOX1 in human liver is similar to rabbit liver, while the metabolism of methotrexate in rabbit liver cytosol is several orders of magnitude higher than any of the other species tested) [Choughule 2015]; metabolism (the oxidation of phthalazine reaction involves three sequential steps: protonation of the substrate's N2 atom by Lys893, nucleophilic attack of the hydroxyl group of the molybdenum cofactor (Moco) to the substrate, and hydride transfer from the substrate to the sulfur atom of the Moco. The rate-limiting step corresponds to hydride transfer. Residue Lys893 plays a relevant role in the reaction, being important for the anchorage of the substrate close to the Moco, and also in the catalytic reaction. During the displacement of the products away from the Moco, the transfer of electrons from the catalytic site to the FAD site is proton-coupled. The most favorable and fastest pathway for the enzyme to complete its catalytic cycle is that with MoV and a deprotonated SH ligand of the Moco with the FAD molecule converted to its semiquinone form, FADH radical) [Ferreira 2020]; metabolism (density functional theory using the molybdenum cofactor as a model to study structural and energetic aspects of different mechanisms. For a series of 6-substituted 4-quinazolinones, the trend in activation energies is the same for three tested reaction mechanisms. During the transition states for the formation of all possible metabolites for a series of known substrates, the lowest activation energies correspond in all cases to the experimentally observed sites of metabolism) [Montefiori 2017]; metabolism (nitroaromatic drugs clonazepam, flunitrazepam, flutamide, nilutamide, nimesulide, and nimetazepam are substantially reduced by recombinant AOX1 and human liver cytosol, whereas azelnidipine, nifedipine, and nimodipine are slightly reduced and metronidazole and tolcapone are not reduced. Nitroaromatic drugs reduced by AOX1 possess a relatively electron-deficient nitro group) [Ogiso 2018]; physiological function (in vitro reaction of 5-nitroquinoline with AOX under aerobic conditions generates the oxidized 2-oxo-5-nitroquinoline, the reduced 5-aminoquinoline and the oxidized/reduced 2-oxo-5-aminoquinoline metabolites. In human liver cytosol, coincubation of 5-nitroquinoline and AOX oxidative substrates N-(2-(dimethylamino)ethyl)acridine-4-carboxamide and phthalazine significantly increases the yield of the reduced metabolite, while oxidized metabolites production are lowered) [Paragas 2017]
Function in Homo sapiens: metabolism (3-substituted quinoline triazolopyridine compounds used as c-Met kinase inhibitors are subject to aldehyde oxidase-mediated metabolism. Several compouinds are unstable in monkey liver cytosolic incubations. Small electron-donating groups at the 3-quinoline moiety make the analogs more susceptible to metabolism, whereas large 3-substituents may reverse the trend) [Zhang 2018]
Localisation in Homo sapiens: cytosol [Al-Salmy 2001, Klecker 2006, Dick 2005, Zientek 2010, Dalvie 2010, Barr 2015, Ogiso 2018, Paragas 2017, Zhang 2018]
Source tissue in Homo sapiens: liver [Al-Salmy 2001, Obach 2004, Klecker 2006, Dick 2005, Zientek 2010, Dalvie 2010, Barr 2013, Choughule 2015, Barr 2015, Nirogi 2014, Ogiso 2018, Paragas 2017, Zhang 2018]; central nervous system (presence of the AOX1 transcript in the glial cell population of the spinal cord) [Garattini 2008]; kidney [Garattini 2008]; liver (high amounts) [Garattini 2008]; lung (high amounts) [Garattini 2008]; respiratory system [Garattini 2008]; urine [Tayama 2007a]; liver (most prominent) [Graessler 2007]; adrenal gland (significantly expressed) [Sigruener 2007]; brain (weak expression) [Sigruener 2007]; heart (weak expression) [Sigruener 2007]; Hep-G2 cell [Sigruener 2007]; hepatocyte (ABCA1 and AOX1 are coexpressed) [Sigruener 2007]; kidney (significantly expressed) [Sigruener 2007]; Leydig cell (ABCA1 and AOX1 are coexpressed) [Sigruener 2007]; liver (strong AOX1 expression in normal liver, and in cirrhosis. Hepatocellular carcinomas show either a complete loss or reduced expression of AOX1) [Sigruener 2007]; lung (weak expression) [Sigruener 2007]; in adrenocortical cells, ABCA1 and AOX1 are coexpressed. Absent from skeletal muscle, small intestine, MCF-7, PC3, CaCo-2, and HT-29 cells [Sigruener 2007]; ovary (significantly expressed) [Sigruener 2007]; renal proximal tubule (in kidney proximal tubular epithelial cells, ABCA1 and AOX1 are coexpressed) [Sigruener 2007]; spleen (weak expression) [Sigruener 2007]; stomach (weak expression) [Sigruener 2007]; testis (significantly expressed) [Sigruener 2007]; adipose tissue (isoform AOX1 mRNA is higher in visceral compared to subcutaneous adipose tissue, Aox1 protein is detected in both fat depots) [Weigert 2008]; hepatocyte [Hutzler 2012]
Variants in Homo sapiens: mutation of two amino acid residues in the active site of human XOR (mutants E803V and R881M) for purine substrates results in conversion of the substrate preference to aldehyde oxidase type [Yamaguchi 2007]; missense mutations in the coding exons of AOX1, reported in the population of the Churchill County of Nevada and in the Italian population, negatively affect catalytic activity of AOX1 [Garattini 2008]; knock-down of isoform AOX1 by siRNA impairs adipogenesis and reduces adiponectin release [Weigert 2008]; A1023Y (significant decrease in activity on methotrexate) [Choughule 2015]; I1085A (slightly higher activity on methotrexate compared to the wild type) [Choughule 2015]; I1085A/V1016R (significant decrease in activity compared to the wild type and I1085A mutant) [Choughule 2015]; I11085A/A1023Y (catalytic turnover of methotrexate is similar to the I1085A single mutant) [Choughule 2015]; substitution of nucleotides of human AOX1 with relevant ones of rabbit AOX1 [Choughule 2015]; V1016R (significant decrease in activity on methotrexate) [Choughule 2015]
Subunits in Homo sapiens: x * 150000, SDS-PAGE, recombinant protein [Alfaro 2009]
Molecular weight in Homo sapiens: 150000 Da (x * 150000, SDS-PAGE, recombinant protein) [Alfaro 2009]
pH optimum in Homo sapiens: 7.8 (assay at) [Al-Salmy 2001]
Temperature optimum in Homo sapiens: 25 °C (benzaldehyde assay at) [Al-Salmy 2001]; 37 °C (N-[(2-dimethylamino)ethyl] acridine-4-carboxamide assay) [Al-Salmy 2001]
Organic solvents in Homo sapiens: acetonitrile (inhibitory above 0.5% v/v) [Nirogi 2014]; DMSO (inhibitory above 0.5% v/v) [Nirogi 2014]
Crystal structure in Homo sapiens: homology modeling and docking of inhibitors epigallocatchin and epigallocatechin gallate. Interactions include pi-stacking between the phenyl rings of epigallocatchin and residues F923 and F885 and hydrogen bonding between two phenol groups and the carboxylate group on residue E882 [Barr 2015]
Cloning in Homo sapiens: expression in Escherichia coli [Alfaro 2009, Paragas 2017]
Application in Homo sapiens: medicine (aldehyde oxidases represent an important drug-metabolizing system in the cytosol of the hepatic cell. AOX1 is potentially useful in the bioactivation of pro-drugs in human liver and lung, given that the two tissues are the only ones reported to express significant amounts of this enzymatic activity. Variability in the levels of liver aldehyde oxidase in the human population) [Garattini 2008]; medicine (aldehyde oxidase plays an important role in metabolizing many drugs, so aldehyde oxidase activity in individual patients may be a useful parameter for dose adjustment to avoid severe toxicity. Aldehyde oxidase activity is immature in children below 1 year of age, dose adjustment based on individual aldehyde oxidase activity shall be made for such patients) [Tayama 2007a]; medicine (AOX1 may affect plasma HDL levels by altering ATP-binding cassette transporter A1 activity) [Graessler 2007]; medicine (significant correlations between reduced AOX1 expression and tumor stage, or metastatic or regional lymph node states. Reduced expression of AOX1 in malignant transformed hepatocytes supports the differentiation dependent upregulation of AOX1) [Sigruener 2007]; nutrition (identification of 17 diet-derived constituents as inhibitors, with Kiss that vary approximately 300fold. Inhibitors bind within the active site and elucidate key enzyme-inhibitor interactions. QSAR modeling identified three structural descriptors that correlate with inhibition potency) [Barr 2015]; medicine (combined computational and experimental investigation of drug-like molecules that are potential aldehyde oxidase substrates and identification of multiple sites of metabolism mediated by AOX) [Xu 2017a]; medicine (3-substituted quinoline triazolopyridine compounds used as c-Met kinase inhibitors are subject to aldehyde oxidase-mediated metabolism. Several compouinds are unstable in monkey liver cytosolic incubations. Small electron-donating groups at the 3-quinoline moiety make the analogs more susceptible to metabolism, whereas large 3-substituents may reverse the trend) [Zhang 2018]
Names used in Homo sapiens: AO [Al-Salmy 2001]; aldehyde oxidase 1 [Garattini 2008, Graessler 2007, Sigruener 2007]; AOX1 [Garattini 2008, Graessler 2007, Sigruener 2007, Choughule 2015, Ferreira 2020, Montefiori 2017, Paragas 2017]; AOX [Xu 2017a]

Protein in Cavia porcellus: studied in [Sugihara 1999, Tatsumi 1987, Yoshihara 1986, Yoshihara 1985, Kitamura 1984a, Taylor 1984, Tatsumi 1983, Badwey 1981, Panoutsopoulos 2004b, Al-Omar 2005a, Al-Omar 2005b, Al-Omar 2005c, Al-Omar 2005d, Rashidi 2007, Kadam 2008, Pirouzpanah 2009, Siah 2016]; Dunkin-Hartley guinea pigs [Panoutsopoulos 2004a]; male [Saieed 2006]
Substrates and products in Cavia porcellus: 2-hydroxypyrimidine + H2O + O2 -> uracil + H2O2 [Sugihara 1999]; benzaldehyde + H2O + O2 -> benzoic acid + H2O2 [Sugihara 1999, Saieed 2006]; N1-methylnicotinamide + H2O + O2 -> N1-methyl-2-pyridone-5-carboxamide + N1-methyl-4-pyridone-3-carboxamide + H2O2 [Sugihara 1999, Taylor 1984]; acetophenone oxime + H2O + 2-hydroxypyrimidine -> acetophenone + NH3 [Tatsumi 1987]; 2-hydroxypyrimidine + H2O + O2 -> uracil + H2O2 (diphenylsulfoxide as electron acceptor under anaerobic conditions) [Yoshihara 1986, Yoshihara 1985]; benzaldehyde + 2 ferricyanide + H2O -> benzoate + 2 ferrocyanide + 2 H+ [Yoshihara 1986, Kadam 2008]; diphenyl sulfoxide + 2,6-dichlorophenolindophenol <=> ? [Yoshihara 1986]; diphenyl sulfoxide + acetaldehyde + H2O -> ? [Yoshihara 1986]; diphenyl sulfoxide + methylene blue <=> ? [Yoshihara 1986]; 2-hydroxypyrimidine + H2O + O2 -> uracil + H2O2 (ferricyanide as electron acceptor under aerobic conditions) [Yoshihara 1985, Badwey 1981]; acetaldehyde + H2O + O2 -> acetic acid + H2O2 (ferricyanide as electron acceptor under aerobic conditions) [Yoshihara 1985, Badwey 1981]; acetaldehyde + H2O + O2 -> acetic acid + H2O2 (2,6-dichlorophenol-indophenol as electron acceptor) [Yoshihara 1985]; benzaldehyde + H2O + O2 -> benzoic acid + H2O2 (diphenylsulfoxide as electron acceptor under anaerobic conditions and ferricyanide and 2,6-dichlorophenol-indophenol as electron acceptor under aerobic conditions) [Yoshihara 1985]; butanal + H2O + O2 -> butyric acid + H2O2 (ferricyanide and 2,6-dichlorophenol-indophenol as electron acceptor under aerobic conditions) [Yoshihara 1985]; glyceraldehyde + H2O + O2 -> 2,3-dihydroxypropanoic acid + H2O2 (ferricyanide and 2,6-dichlorophenol-indophenol as electron acceptor under aerobic conditions) [Yoshihara 1985]; glycoaldehyde + H2O + O2 -> hydroxyacetic acid + H2O2 (ferricyanide and 2,6-dichlorophenol-indophenol as electron acceptor under aerobic conditions) [Yoshihara 1985]; heptanal + H2O + O2 -> heptanoic acid + H2O2 (ferricyanide and 2,6-dichlorophenol-indophenol as electron acceptor under aerobic conditions) [Yoshihara 1985]; also electron acceptors are dibenzyl sulfoxide, phenothiazine sulfoxide, D-biotin methyl ester d-sulfoxide and quinoline N-oxide [Yoshihara 1985]; N1-methylnicotinamide + H2O + O2 -> N1-methyl-2-pyridone-5-carboxamide + N1-methyl-4-pyridone-3-carboxamide + H2O2 (diphenylsulfoxide as electron acceptor under anaerobic conditions and ferricyanide as electron acceptor under aerobic conditions) [Yoshihara 1985]
Substrates and products in Cavia porcellus: propionaldehyde + H2O + O2 -> propionic acid + H2O2 (ferricyanide and 2,6-dichlorophenol-indophenol as electron acceptor under aerobic conditions) [Yoshihara 1985]; electron donor + nicotinamide N-oxide -> nicotinamide + electron acceptor (2-hydroxypyrimidine as electron acceptor) [Kitamura 1984a]; N-methylquinolinium + H2O + electron donor -> N-methyl-4-quinolone and N-methyl-2-quinolone + electron acceptor [Taylor 1984]; N-phenylquinolinium + H2O + electron donor -> N-phenyl-4-quinolone and N-phenyl-2-quinolone + electron acceptor [Taylor 1984]; quinoline + H2O + electron donor -> ? [Taylor 1984]; cis-5-fluoro-2-methyl-1-[p-(methylsulfinyl)benzylindenyl]indene-3-acetic acid + electron acceptor + H2O -> 5-fluoro-2-methyl-1-[p-(methylthio)benzylindenyl]indene-3-acetic acid + ? (N1-methylnicotinamide and acetaldehyde as electron acceptors under anaerobic conditions) [Tatsumi 1983]; 4-hydroxypyrimidine + H2O + O2 -> ? (ferricyanide as electron acceptor under aerobic conditions) [Badwey 1981]; butanal + H2O + O2 -> butyric acid + H2O2 (ferricyanide as electron donor under aerobic conditions) [Badwey 1981]; isobutyraldehyde + H2O + O2 -> isobutyric acid + H2O2 (ferricyanide as electron acceptor under aerobic conditions) [Badwey 1981]; isovaleraldehyde + H2O + O2 -> isovaleric acid + H2O2 (ferricyanide as electron acceptor under aerobic conditions) [Badwey 1981]; phenylacetaldehyde + H2O + O2 -> phenylacetic acid + H2O2 (ferricyanide as electron acceptor under aerobic conditions) [Badwey 1981]; quinoline + H2O + electron donor -> ? (ferricyanide as electron donor under aerobic conditions) [Badwey 1981]; salicylaldehyde + H2O + O2 -> salicylic acid + H2O2 (ferricyanide as electron acceptor under aerobic conditions) [Badwey 1981]; valeraldehyde + H2O + O2 -> valeric acid + H2O2 (ferricyanide as electron acceptor under aerobic conditions) [Badwey 1981]; 2-hydroxybenzaldehyde + H2O + O2 -> 2-hydroxybenzoate + H2O2 [Panoutsopoulos 2004a]; 2-methoxybenzaldehyde + H2O + O2 -> 2-methoxybenzoate + H2O2 [Panoutsopoulos 2004a]; 3,4-dimethoxybenzaldehyde + H2O + O2 -> 3,4-dimethoxybenzoate + H2O2 [Panoutsopoulos 2004a]; 3-hydroxybenzaldehyde + H2O + O2 -> 3-hydroxybenzoate + H2O2 [Panoutsopoulos 2004a]; 3-methoxy-4-hydroxybenzaldehyde + H2O + O2 -> 3-methoxy-4-hydroxybenzoate + H2O2 [Panoutsopoulos 2004a]; 3-methoxybenzaldehyde + H2O + O2 -> 3-methoxybenzoate + H2O2 [Panoutsopoulos 2004a]; 4-hydroxybenzaldehyde + H2O + O2 -> 4-hydroxybenzoate + H2O2 [Panoutsopoulos 2004a]
Substrates and products in Cavia porcellus: 4-methoxybenzaldehyde + H2O + O2 -> 4-methoxybenzoate + H2O2 [Panoutsopoulos 2004a]; benzaldehyde + H2O + O2 -> benzoate + H2O2 [Panoutsopoulos 2004a]; N-methylphthalazinium + O2 + H2O -> ? [Panoutsopoulos 2004a]; phenanthridine + O2 + H2O -> ? [Panoutsopoulos 2004a]; 2,3-diazanaphthalene + O2 -> 1-phthalazinone [Panoutsopoulos 2004b]; phenanthridine + H2O + O2 -> 6-phenantridone + H2O2 [Saieed 2006]; vanillin + H2O + O2 -> vanillic acid + H2O2 [Saieed 2006]; 2-pyrimidone + H2O + O2 -> ? + H2O2 [Al-Omar 2005b]; indole-3-aldehyde + H2O + O2 -> indole-3-carboxylate + H2O2 [Al-Omar 2005b]; phthalazine + H2O + O2 -> ? + H2O2 [Al-Omar 2005b]; phenanthridine + H2O + O2 -> 6-phenantridone + H2O2 (products are about 85-90% hydrogen peroxide and 6-10% superoxide anion) [Al-Omar 2005c]; indole-3-aldehyde + H2O + O2 -> indole-3-carboxylic acid + H2O2 [Al-Omar 2005d]; phthalazine + H2O + O2 -> 1-phthalazinone + H2O2 [Al-Omar 2005d]; 6-thioxanthine + H2O + O2 -> 6-thiouric acid + H2O2 [Rashidi 2007]; phenanthridine + H2O + O2 -> 6-phenantridone + H2O2 (oxidation of vanillin is more sensitive to inhibition by flavonoids than that of phenanthridine) [Pirouzpanah 2009]; vanillin + H2O + O2 -> vanillic acid + H2O2 (oxidation of vanillin is more sensitive to inhibition by flavonoids than that of phenanthridine) [Pirouzpanah 2009]; xanthine + H2O + O2 -> ? + H2O2 [Pirouzpanah 2009]; phenanthridine + H2O + O2 -> 6-phenanthridone + H2O2 [Siah 2016]
Cofactors in Cavia porcellus: FAD [Sugihara 1999, Yoshihara 1986]; FAD (2.1 mol per mol native enzyme) [Yoshihara 1985]
Metals and ions in Cavia porcellus: Fe2+ [Sugihara 1999]; Mo5+ [Sugihara 1999]; Fe2+ (8.5 g per mol native enzyme) [Yoshihara 1985]; Mo5+ (1 g per mol native enzyme) [Yoshihara 1985]
Activators (+) in Cavia porcellus: menadione (inhibitory versus substrates vanillin and phenanthridine, activating versus substrate xanthine) [Pirouzpanah 2009]
Inhibitors (-) in Cavia porcellus: chlorpromazine [Sugihara 1999, Al-Omar 2005d, Rashidi 2007]; dicoumarol [Sugihara 1999]; KCN [Sugihara 1999, Badwey 1981]; menadione [Sugihara 1999, Al-Omar 2005d, Rashidi 2007]; p-chloromercuribenzoic acid [Sugihara 1999]; allopurinol (45% inhibition at 0.25 mM) [Yoshihara 1986]; beta-estradiol (90% inhibition at 0.02 mM) [Yoshihara 1986]; diphenylsulfoxide (85% inhibition at 0.1 mM, it serves as an inhibitor in presence of other electron acceptors) [Yoshihara 1986]; dithiothreitol (45% and 92% inhibition at 0.1 mM and 1 mM respectively) [Yoshihara 1986, Yoshihara 1985]; menadione (95% inhibition at 0.02 mM) [Yoshihara 1986]; norharman (50% inhibition at 0.01 mM) [Yoshihara 1986]; SKF 525-A (62% inhibition at 0.1 mM) [Yoshihara 1986]; Amytal (54% inhibition at 1 mM) [Yoshihara 1985]; KCN (complete inhibition at 1 mM when preincubated for 5 min) [Yoshihara 1985]; Triton X-100 (28% and 63% inhibition at 0.007% with O2 and diphenylsulfoxide as electron acceptor respectively) [Yoshihara 1985]; amidol (complete inhibition of sulfoxide reductase and aldehyde oxidase activity at 0.2 mM) [Tatsumi 1983]; arsenite (82-95% inhibition of sulfoxide reductase and aldehyde oxidase activity at 0.1 mM) [Tatsumi 1983]; chlorpromazine (80% inhibition of sulfoxide reductase and aldehyde oxidase activity at 0.2 mM) [Tatsumi 1983]; dicoumarol (33% inhibition of sulfoxide reductase and aldehyde oxidase activity at 0.01 mM) [Tatsumi 1983]; KCN (95% inhibition of sulfoxide reductase and aldehyde oxidase activity at 0.25 mM) [Tatsumi 1983]; p-chloromercuribenzoic acid (95% inhibition of sulfoxide reductase and aldehyde oxidase activity at 0.1 mM) [Tatsumi 1983]; quinocrine (59-63% inhibition of sulfoxide reductase and aldehyde oxidase activity at 0.1 mM) [Tatsumi 1983]; arsenite [Badwey 1981]; azide (slight inhibition) [Badwey 1981]; ethanol (0.75 M, 40% inhibition) [Badwey 1981]; methanol (0.75 M, 62% inhibition) [Badwey 1981]; 3,4-Dihydroxybenzaldehyde (0.01 mM, 50% and 76% inhibition of phenanthridine and N-methylphthalazine oxidation, respectively; 0.1 mM, 87% inhibition of 2-hydroxy-benzaldehyde oxidation) [Panoutsopoulos 2004a]; 3,4-dimethoxy-2-phenylethylamine (0.1 mM and 1 mM, 48% and 100% inhibition of benzaldehyde oxidation, respectively) [Panoutsopoulos 2004a]; 3-Hydroxy-4-methoxybenzaldehyde (0.1 mM, 87% and 85% inhibition of phenanthridine and N-methylphthalazine oxidation, respectively; 0.1 mM, 87% inhibition of 2-hydroxy-benzaldehyde oxidation) [Panoutsopoulos 2004a]
Inhibitors (-) in Cavia porcellus: 4-hydroxy-3-methoxy-2-phenylethylamine (0.1 mM and 1 mM, 21% and 55% inhibition of benzaldehyde oxidation, respectively) [Panoutsopoulos 2004a]; catechol (0.1 mM and 1 mM, 64% and 98% inhibition of benzaldehyde oxidation, respectively) [Panoutsopoulos 2004a]; dopamine (0.1 mM, 80% and 93% inhibition of phenanthridine and N-methylphthalazine oxidation, respectively; 0.1 mM and 1 mM, 59% and 100% inhibition of benzaldehyde oxidation, respectively) [Panoutsopoulos 2004a]; L-Dopa (0.1 mM and 1 mM, 39% and 94% inhibition of benzaldehyde oxidation, respectively) [Panoutsopoulos 2004a]; noradrenaline (0.1 mM, 51% and 95% inhibition of phenanthridine and N-methylphthalazine oxidation, respectively; 0.1 mM and 1 mM, 90% and 100% inhibition of benzaldehyde oxidation, respectively) [Panoutsopoulos 2004a]; isovanillin (1 mM, approx. 96% inhibition after 120 min) [Panoutsopoulos 2004b]; allopurinol (at 0.01 mM, 13% inhibition of 0.1 mM substrate benzaldehyde, 6% inhibition of 0.05 mM substrate phenanthridine, 7% inhibition of 0.05 mM substrate vanillin) [Saieed 2006]; menadione (at 0.01 mM, 80% inhibition of 0.1 mM substrate benzaldehyde, 96% inhibition of 0.05 mM substrate phenanthridine, 89% inhibition of 0.05 mM substrate vanillin) [Saieed 2006]; quercetin (at 0.01 mM, 96% inhibition of 0.1 mM substrate benzaldehyde, 69% inhibition of 0.05 mM substrate phenanthridine, 91% inhibition of 0.05 mM substrate vanillin. Mixed type inhibition for all three substrates) [Saieed 2006]; rutin (at 0.01 mM, 52% inhibition of 0.1 mM substrate benzaldehyde, 27% inhibition of 0.05 mM substrate phenanthridine, 34% inhibition of 0.05 mM substrate vanillin. Mixed type inhibition for benzaldehyde and vanillin, non-competitive with phenanthridine) [Saieed 2006]; 1-benzyl-3-[2-(methylthio)-3-phenyl-3,4-dihydroquinazolin-6-yl]thiourea (comparison with inhibition of xanthine oxidase) [Al-Omar 2005a]; 2-(methylthio)-3-phenyl-3,4-dihydroquinazolin-6-amine (comparison with inhibition of xanthine oxidase) [Al-Omar 2005a]; 2-(methylthio)-6-nitro-3-phenyl-3,4-dihydroquinazoline (comparison with inhibition of xanthine oxidase) [Al-Omar 2005a]; 3,4,5-trimethoxy-N-[2-(methylthio)-3-benzyl-3,4-dihydroquinazolin-6-yl]benzamide (comparison with inhibition of xanthine oxidase) [Al-Omar 2005a]; 3,4,5-trimethoxy-N-[2-(methylthio)-3-phenyl-3,4-dihydroquinazolin-6-yl]benzamide (comparison with inhibition of xanthine oxidase) [Al-Omar 2005a]; 3,4-dimethoxy-N-[2-(methylthio)-3-benzyl-3,4-dihydroquinazolin-6-yl]benzamide (comparison with inhibition of xanthine oxidase) [Al-Omar 2005a]
Inhibitors (-) in Cavia porcellus: 3,4-dimethoxy-N-[2-(methylthio)-3-phenyl-3,4-dihydroquinazolin-6-yl]benzamide (comparison with inhibition of xanthine oxidase) [Al-Omar 2005a]; 3-benzyl-2-(methylthio)-3,4-dihydroquinazolin-6-amine (comparison with inhibition of xanthine oxidase) [Al-Omar 2005a]; 3-benzyl-2-(methylthio)-6-nitro-3,4-dihydroquinazoline (comparison with inhibition of xanthine oxidase) [Al-Omar 2005a]; 3-benzyl-6-nitro-3,4-dihydroquinazoline-2-thiol (comparison with inhibition of xanthine oxidase) [Al-Omar 2005a]; 3-ethyl-2-(methylthio)-6-nitro-3,4-dihydroquinazoline (comparison with inhibition of xanthine oxidase) [Al-Omar 2005a]; 3-ethyl-6-nitro-3,4-dihydroquinazoline-2-thiol (comparison with inhibition of xanthine oxidase) [Al-Omar 2005a]; 4-bromo-N-[2-(methylthio)-3-phenyl-3,4-dihydroquinazolin-6-yl]benzenesulfonamide (comparison with inhibition of xanthine oxidase) [Al-Omar 2005a]; 4-methoxy-N-[2-(methylthio)-3-benzyl-3,4-dihydroquinazolin-6-yl]benzamide (comparison with inhibition of xanthine oxidase) [Al-Omar 2005a]; 4-methoxy-N-[2-(methylthio)-3-phenyl-3,4-dihydroquinazolin-6-yl]benzamide (comparison with inhibition of xanthine oxidase) [Al-Omar 2005a]; 4-methyl-N-[2-(methylthio)-3-benzyl-3,4-dihydroquinazolin-6-yl]benzamide (comparison with inhibition of xanthine oxidase) [Al-Omar 2005a]; 4-methyl-N-[2-(methylthio)-3-phenyl-3,4-dihydroquinazolin-6-yl]benzamide (comparison with inhibition of xanthine oxidase) [Al-Omar 2005a]; 6-nitro-3-phenyl-3,4-dihydroquinazoline-2-thiol (comparison with inhibition of xanthine oxidase) [Al-Omar 2005a]; N-[(1E)-(3,4,5-trimethoxyphenyl)methylene]-2-(methylthio)-3-benzyl-3,4-dihydroquinazolin-6-amine (comparison with inhibition of xanthine oxidase) [Al-Omar 2005a]; N-[(1E)-(3,4,5-trimethoxyphenyl)methylene]-2-(methylthio)-3-phenyl-3,4-dihydroquinazolin-6-amine (comparison with inhibition of xanthine oxidase) [Al-Omar 2005a]; N-[(1E)-(3,4-dimethoxyphenyl)methylene]-2-(methylthio)-3-benzyl-3,4-dihydroquinazolin-6-amine (comparison with inhibition of xanthine oxidase) [Al-Omar 2005a]; N-[(1E)-(3,4-dimethoxyphenyl)methylene]-2-(methylthio)-3-phenyl-3,4-dihydroquinazolin-6-amine (comparison with inhibition of xanthine oxidase) [Al-Omar 2005a]; N-[(1E)-(4-methoxyphenyl)methylene]-2-(methylthio)-3-benzyl-3,4-dihydroquinazolin-6-amine (comparison with inhibition of xanthine oxidase) [Al-Omar 2005a]; N-[(1E)-(4-methoxyphenyl)methylene]-2-(methylthio)-3-phenyl-3,4-dihydroquinazolin-6-amine (comparison with inhibition of xanthine oxidase) [Al-Omar 2005a]

References:
[Al-Salmy 2001] Al-Salmy, H.S. Individual variation in hepatic aldehyde oxidase activity (2001), IUBMB Life, 51, 249-253.
[Sugihara 1999] Sugihara, K.; Katsuma, Y.; Tanaka, C.; Kitamura, S. Purification and some properties of hamster liver aldehyde oxidase (1999), Biol. Pharm. Bull., 22, 1246-1248.
[Tatsumi 1987] Tatsumi, K.; Ishigai, M. Oxime-metabolizing activity of liver aldehyde oxidase (1987), Arch. Biochem. Biophys., 253, 413-418.
[Yoshihara 1986] Yoshihara, S.; Tatsumi, K. Kinetic and inhibition studies on reduction of diphenyl sulfoxide by guinea pig liver aldehyde oxidase (1986), Arch. Biochem. Biophys., 249, 8-14.
[Yoshihara 1985] Yoshihara, S.; Tatsumi, K. Guinea pig liver aldehyde oxidase as a sulfoxide reductase: its purification and characterization (1985), Arch. Biochem. Biophys., 242, 213-224.
[Kitamura 1984a] Kitamura, S.; Tatsumi, K. Involvement of liver aldehyde oxidase in the reduction of nicotinamide N-oxide (1984), Biochem. Biophys. Res. Commun., 120, 602-606.
[Taylor 1984] Taylor, S.M.; Stubley-Beedham, C.; Stell, J.G.P. Simultaneous formation of 2- and 4-quinolones from quinolinium cations catalysed by aldehyde oxidase (1984), Biochem. J., 220, 67-74.
[Tatsumi 1983] Tatsumi, K.; Kitamura, S.; Yamada, H. Sulfoxide reductase activity of liver aldehyde oxidase (1983), Biochim. Biophys. Acta, 747, 86-92.
[Badwey 1981] Badwey, J.A.; Robinson, J.M.; Karnovsky, M.J.; Karnovsky, M.L. Superoxide production by an unusual aldehyde oxidase in guinea pig granulocytes. Characterization and cytochemical localization (1981), J. Biol. Chem., 256, 3479-3486.
[Panoutsopoulos 2004a] Panoutsopoulos, G.I.; Beedham, C. Kinetics and specificity of guinea pig liver aldehyde oxidase and bovine milk xanthine oxidase towards substituted benzaldehydes (2004), Acta Biochim. Pol., 51, 649-663.
[Panoutsopoulos 2004b] Panoutsopoulos, G.I.; Beedham, C. Enzymatic oxidation of phthalazine with guinea pig liver aldehyde oxidase and liver slices: inhibition by isovanillin (2004), Acta Biochim. Pol., 51, 943-951.
[Obach 2004] Obach, R.S.; Huynh, P.; Allen, M.C.; Beedham, C. Human liver aldehyde oxidase: inhibition by 239 drugs (2004), J. Clin. Pharmacol., 44, 7-19.
[Klecker 2006] Klecker, R.W.; Cysyk, R.L.; Collins, J.M. Zebularine metabolism by aldehyde oxidase in hepatic cytosol from humans, monkeys, dogs, rats, and mice: influence of sex and inhibitors (2006), Bioorg. Med. Chem., 14, 62-66.
[Saieed 2006] Saieed, P.; Reza, R.M.; Abbas, D.; Seyyedvali, R.; Aliasghar, H. Inhibitory effects of Ruta graveolens L. extract on guinea pig liver aldehyde oxidase. [Erratum to document cited in CA144:381924] (2006), Chem. Pharm. Bull., 54, 925.
[Dick 2005] Dick, R.A.; Kanne, D.B.; Casida, J.E. Identification of aldehyde oxidase as the neonicotinoid nitroreductase (2005), Chem. Res. Toxicol., 18, 317-323.
[Yamaguchi 2007] Yamaguchi, Y.; Matsumura, T.; Ichida, K.; Okamoto, K.; Nishino, T. Human Xanthine oxidase changes its substrate specificity to aldehyde oxidase type upon mutation of amino acid residues in the active site: roles of active site residues in binding and activation of purine substrate (2007), J. Biochem., 141, 513-524.
[Al-Omar 2005a] Al-Omar, M.A.; Al-Rashood, S.T.; El-Subbagh, H.I.; Abdel Hamide, S.G. Interaction of 2-thio-4-oxo-quinazoline derivatives with guinea pig liver molybdenum hydroxylases, xanthine oxidase and aldehyde oxidase (2005), J. Biol. Sci., 5, 370-378.
[Al-Omar 2005b] Al-Omar, M.A.; Al-Arifi, M.N. Comparative effects of scopoletin and menadione on aldehyde oxidase activity of guinea pig liver (2005), J. Biol. Sci., 5, 525-531.
[Al-Omar 2005c] Al-Omar, M.A. Effect of 2-hydroxy-1, 4-naphthoquinone, a natural dye of Henna, on aldehyde oxidase activity in guinea pig liver (2005), J. Med. Sci., 5, 163-168.
[Al-Omar 2005d] Al-Omar, M.A. In vitro inhibitory effect of quinolinic acid on aldehyde oxidase activity of guinea pig liver: A proposed mechanism (2005), Saudi Pharm. J., 13, 164-170.
[Garattini 2008] Garattini, E.; Fratelli, M.; Terao, M. Mammalian aldehyde oxidases: genetics, evolution and biochemistry (2008), Cell. Mol. Life Sci., 65, 1019-1048.
[Tayama 2007a] Tayama, Y.; Miyake, K.; Sugihara, K.; Kitamura, S.; Kobayashi, M.; Morita, S.; Ohta, S.; Kihira, K. Developmental changes of aldehyde oxidase activity in young Japanese children (2007), Clin. Pharmacol. Ther., 81, 567-572.
[Rashidi 2007] Rashidi, M.R.; Beedham, C.; Smith, J.S.; Davaran, S. In vitro study of 6-mercaptopurine oxidation catalysed by aldehyde oxidase and xanthine oxidase (2007), Drug Metab. Pharmacokinet., 22, 299-306.
[Graessler 2007] Graessler, J.; Fischer, S. The dual substrate specificity of aldehyde oxidase 1 for retinal and acetaldehyde and its role in ABCA1 mediated efflux (2007), Horm. Metab. Res., 39, 775-776.
[Sigruener 2007] Sigruener, A.; Buechler, C.; Orso, E.; Hartmann, A.; Wild, P.J.; Terracciano, L.; Roncalli, M.; Bornstein, S.R.; Schmitz, G. Human aldehyde oxidase 1 interacts with ATP-binding cassette transporter-1 and modulates its activity in hepatocytes (2007), Horm. Metab. Res., 39, 781-789.
[Alfaro 2009] Alfaro, J.F.; Joswig-Jones, C.A.; Ouyang, W.; Nichols, J.; Crouch, G.J.; Jones, J.P. Purification and mechanism of human aldehyde oxidase (Aox1) expressed in E. coli (2009), Drug Metab. Dispos., 37, 2393-2398.
[Weigert 2008] Weigert, J.; Neumeier, M.; Bauer, S.; Mages, W.; Schnitzbauer, A.A.; Obed, A.; Groeschl, B.; Hartmann, A.; Schaeffler, A.; Aslanidis, C.; Schoelmerich, J.; Buechler, C. Small-interference RNA-mediated knock-down of aldehyde oxidase 1 in 3T3-L1 cells impairs adipogenesis and adiponectin release (2008), FEBS Lett., 582, 2965-2972.
[Kadam 2008] Kadam, R.; Iyer, K. Isolation of liver aldehyde oxidase containing fractions from different animals and determination of kinetic parameters for benzaldehyde (2008), Indian J. Pharm. Sci., 70, 85-88.
[Pirouzpanah 2009] Pirouzpanah, S.; Hanaee, J.; Razavieh, S.V.; Rashidi, M.R. Inhibitory effects of flavonoids on aldehyde oxidase activity (2009), J. Enzyme Inhib. Med. Chem., 24, 14-21.
[Zientek 2010] Zientek, M.; Jiang, Y.; Youdim, K.; Obach, R.S. In vitro-in vivo correlation for intrinsic clearance for drugs metabolized by human aldehyde oxidase (2010), Drug Metab. Dispos., 38, 1322-1327.
[Dalvie 2010] Dalvie, D.; Zhang, C.; Chen, W.; Smolarek, T.; Obach, R.S.; Loi, C.M. Cross-species comparison of the metabolism and excretion of zoniporide: contribution of aldehyde oxidase to interspecies differences (2010), Drug Metab. Dispos., 38, 641-654.
[Hutzler 2012] Hutzler, J.M.; Yang, Y.S.; Albaugh, D.; Fullenwider, C.L.; Schmenk, J.; Fisher, M.B. Characterization of aldehyde oxidase enzyme activity in cryopreserved human hepatocytes (2012), Drug Metab. Dispos., 40, 267-275.
[Barr 2013] Barr, J.T.; Jones, J.P. Evidence for substrate-dependent inhibition profiles for human liver aldehyde oxidase (2013), Drug Metab. Dispos., 41, 24-29.
[Choughule 2015] Choughule, K.V.; Joswig-Jones, C.A.; Jones, J.P. Interspecies differences in the metabolism of methotrexate: An insight into the active site differences between human and rabbit aldehyde oxidase (2015), Biochem. Pharmacol., 96, 288-295.
[Siah 2016] Siah, M.; Farzaei, M.H.; Ashrafi-Kooshk, M.R.; Adibi, H.; Arab, S.S.; Rashidi, M.R.; Khodarahmi, R. Inhibition of guinea pig aldehyde oxidase activity by different flavonoid compounds: An in vitro study (2016), Bioorg. Chem., 64, 74-84.
[Barr 2015] Barr, J.T.; Jones, J.P.; Oberlies, N.H.; Paine, M.F. Inhibition of human aldehyde oxidase activity by diet-derived constituents: structural influence, enzyme-ligand interactions, and clinical relevance (2015), Drug Metab. Dispos., 43, 34-41.
[Xu 2017a] Xu, Y.; Li, L.; Wang, Y.; Xing, J.; Zhou, L.; Zhong, D.; Luo, X.; Jiang, H.; Chen, K.; Zheng, M.; Deng, P.; Chen, X. Aldehyde oxidase mediated metabolism in drug-like molecules: a combined computational and experimental study (2017), J. Med. Chem., 60, 2973-2982.
[Nirogi 2014] Nirogi, R.; Kandikere, V.; Palacharla, R.C.; Bhyrapuneni, G.; Kanamarlapudi, V.B.; Ponnamaneni, R.K.; Manoharan, A.K. Identification of a suitable and selective inhibitor towards aldehyde oxidase catalyzed reactions (2014), Xenobiotica, 44, 197-204.
[Ferreira 2020] Ferreira, P.; Cerqueira, N.; Fernandes, P.; Romao, M.; Ramos, M. Catalytic Mechanism of human aldehyde oxidase (2020), ACS Catal., 10, 9276-9286 .
[Montefiori 2017] Montefiori, M.; Jorgensen, F.S.; Olsen, L. Aldehyde oxidase reaction mechanism and prediction of site of metabolism (2017), ACS Omega, 2, 4237-4244 .
[Ogiso 2018] Ogiso, T.; Fukami, T.; Mishiro, K.; Konishi, K.; Jones, J.P.; Nakajima, M. Substrate selectivity of human aldehyde oxidase 1 in reduction of nitroaromatic drugs (2018), Arch. Biochem. Biophys., 659, 85-92 .
[Paragas 2017] Paragas, E.M.; Humphreys, S.C.; Min, J.; Joswig-Jones, C.A.; Jones, J.P. The two faces of aldehyde oxidase Oxidative and reductive transformations of 5-nitroquinoline (2017), Biochem. Pharmacol., 145, 210-217 .
[Zhang 2018] Zhang, J.W.; Xiao, W.; Gao, Z.T.; Yu, Z.T.; Zhang, J.Y.J. Metabolism of c-Met kinase inhibitors containing quinoline by aldehyde oxidase, electron donating, and steric hindrance effect (2018), Drug Metab. Dispos., 46, 1847-1855 .